Pathway figure: Influence of Histidine Administration on Ammonia and Amino Acid Metabolism: A Review
Paper: Influence of Histidine Administration on Ammonia and Amino Acid Metabolism: A Review. Milan HOLEČEK. Physiol Res. 2020 Aug;69(4):555-564. PMC8549891, F1

Caption: Pathways of HIS catabolism. The main pathway of HIS catabolism begins with deamination catalyzed by histidase to urocanate and leads through 4-imidazolone-5-propionate and FIGLU to GLU. Alternative pathways of HIS catabolism include transamination to imidazolepyruvate and decarboxylation to histamine. 1) histidase, 2) urocanase, 3) imidazolone propionate hydrolase, 4) glutamate formimino transferase, 5) glutamate dehydrogenase, 6) alanine aminotransferase, 7) glutaminase, 8) glutamine synthetase, 9) histidine aminotransferase, 10) histidine decarboxylase. ALA, alanine, Asp, aspartic acid, FIGLU, formiminoglutamate, GLN, glutamine, GLU, glutamic acid, GLY, glycine, PYR, pyruvate, SAHC, S-adenosylhomocysteine, SAME, S-adenosylmethionine, SER, serine, THF, tetrahydrofolate, TCA cycle, tricarboxylic acid cycle, α-AA, α-amino acid, α-KA, α-keto acid, α-KG, α-ketoglutarate
